Reaction: L-Arginine + L-gamma-Glutamyl-p-nitroanilide <-> 4-Nitroaniline + L-gamma-Glutamyl-L-arginine (SABIO-RK)

Escherichia coli: gamma-glutamyltransferase (EC 2.3.2.2), ggt (P18956). Source: gamma-Glutamyltranspeptidase from Escherichia coli K-12: purification and properties (PMID 2877974).
  L-gamma-Glutamyl-p-nitroanilide + L-Arginine => 4-Nitroaniline + L-gamma-Glutamyl-L-arginine; rate law Michaelis-Menten; pH 8.73, 37 °C; concentration(L-gamma-Glutamyl-p-nitroanilide) 0.0025 M, Km(L-Arginine) 0.21 M